MNXR200310: L-threo-3-deoxy-hexylosonate aldolase

Reaction: 2-dehydro-3-deoxy-L-gluconate (MNXM1368525) = pyruvate (MNXM23) + L-glyceraldehyde (MNXM7478)
Mass and charge balanced.
EC numbers: 4.1.2.54 (L-threo-3-deoxy-hexylosonate aldolase)

The same reaction in each source database:
- MetaCyc RXN-23812: 2-dehydro-3-deoxy-L-gluconate <=> L-glyceraldehyde + pyruvate
